MNXR122449: reaction in the MetaNetX namespace

Reaction: 4-O-digalloyl-1,2,3,6-tetra-O-beta-D-galloylglucose + D-glucose = H(+) + 1,2,3,4,6-pentakis-O-galloyl-beta-D-glucose + 1-O-galloyl-beta-D-glucose
Mass and charge balanced.
Compounds:
- 4-O-digalloyl-1,2,3,6-tetra-O-beta-D-galloylglucose (MNXM10230; metacycM:CPD-8952), C48H36O30, charge 0, SMILES O=C(OC[C@H]1O[C@@H](OC(=O)C2=CC(O)=C(O)C(O)=C2)[C@H](OC(=O)C2=CC(O)=C(O)C(O)=C2)[C@@H](OC(=O)C2=CC(O)=C(O)C(O)=C2)[C@@H]1OC(=O)C1=CC(O)=C(O)C(OC(=O)C2=CC(O)=C(O)C(O)=C2)=C1)C1=CC(O)=C(O)C(O)=C1
- D-glucose (MNXM1364061; chebi:4167), C6H12O6, charge 0, SMILES OC[C@H]1OC(O)[C@H](O)[C@@H](O)[C@@H]1O
- H(+) (MNXM1; mnx:PROTON), H, charge 1, SMILES [H+]
- 1,2,3,4,6-pentakis-O-galloyl-beta-D-glucose (MNXM2901; chebi:145902), C41H31O26, charge -1, SMILES O=C(OC[C@H]1O[C@@H](OC(=O)C2=CC(O)=C([O-])C(O)=C2)[C@H](OC(=O)C2=CC(O)=C(O)C(O)=C2)[C@@H](OC(=O)C2=CC(O)=C(O)C(O)=C2)[C@@H]1OC(=O)C1=CC(O)=C(O)C(O)=C1)C1=CC(O)=C(O)C(O)=C1
- 1-O-galloyl-beta-D-glucose (MNXM726679; chebi:15834), C13H16O10, charge 0, SMILES O=C(O[C@@H]1O[C@H](CO)[C@@H](O)[C@H](O)[C@H]1O)C1=CC(O)=C(O)C(O)=C1
EC numbers: 2.3.1

The same reaction in each source database:
- MetaCyc RXN-8721: 1,2,3,4,6-pentagalloylglucose + 1-O-galloyl-beta-D-glucose => 4-O-digalloyl-1,2,3,6-tetra-O-beta-D-galloylglucose + D-glucopyranose
- ModelSEED rxn47073: beta-Glucogallin + Pentagalloyl-beta-D-glucose = D-Glucose + 4-O-digalloyl-1,2,3,6-tetra-O-beta-D-galloylglucose
